soxR regulon
Pseudomonas aeruginosa PAO1, Abasy Atlas

Regulator gene: PA2273, redox-sensitive transcriptional activator SoxR

Activated targets (1):
- PA2274, hypothetical protein: strong evidence

Targets with no stated sign (38):
- cobB2 (PA1197), NAD-dependent deacetylase: strong evidence
- PA4340, hypothetical protein: strong evidence
- PA4676, carbonic anhydrase: strong evidence
- PA4586, hypothetical protein: strong evidence
- PA1200, hypothetical protein: strong evidence
- PA4570, hypothetical protein: strong evidence
- glnD (PA3658), PII uridylyl-transferase: strong evidence
- PA0344, hypothetical protein: strong evidence
- ppgL (PA4204), periplasmic gluconolactonase, PpgL: strong evidence
- PA3328, FAD-dependent monooxygenase: strong evidence
- PA2502, hypothetical protein: strong evidence
- PA4987, transcriptional regulator: strong evidence
- PA3892, hypothetical protein: strong evidence
- PA4510, hypothetical protein: strong evidence
- PA4735, hypothetical protein: strong evidence
- PA1012, hypothetical protein: strong evidence
- PA3759, aminotransferase: strong evidence
- PA4291, hypothetical protein: strong evidence
- acpP1 (PA2966), acyl carrier protein: strong evidence
- PA5149.1, tRNA-Phe: strong evidence
- lpdV (PA2250), dihydrolipoamide dehydrogenase: strong evidence
- PA0570, hypothetical protein: strong evidence
- PA0874, hypothetical protein: strong evidence
- lysC (PA0904), aspartate kinase: strong evidence
- opmD (PA4208), hypothetical protein: strong evidence
- rhlR (PA3477), transcriptional regulator RhlR: strong evidence
- amiC (PA3364), aliphatic amidase expression-regulating protein: strong evidence
- mexH (PA4206), resistance-nodulation-cell division (RND) efflux membrane fusion protein: strong evidence
- mexI (PA4207), resistance-nodulation-cell division (RND) efflux transporter: strong evidence
- pyrG (PA3637), CTP synthetase: strong evidence
- mexG (PA4205), hypothetical protein: strong evidence
- amiR (PA3363), aliphatic amidase regulator: strong evidence
- PA4685, hypothetical protein: strong evidence
- PA3592, hypothetical protein: strong evidence
- PA2004, hypothetical protein: strong evidence
- PA3761, N-acetyl-D-glucosamine phosphotransferase system transporter: strong evidence
- cat (PA0706), chloramphenicol acetyltransferase: strong evidence
- PA4289, transporter: strong evidence
